TMEM135: innate immunity interactions
Curated in InnateDB. Organism: Homo sapiens.

- TMEM135 interacts with POLR2F (transcriptional regulation; TMEM135 dna). chromatin immunoprecipitation assay, lymphocyte, Burkitt lymphoma cell line, PMID 23994473